A compound

Properties:
  Formula: C11H16ClN
  Exact mass: 197.0971
  Mol weight: 197.70

Classification:
  Narcotics and psychotropics in Japan [br08308.html] > Stimulants by Control Act Article 2 Appended Table and Cabinet Order

Name of this compound: 1-Chloro-2-dimethylamino-1-phenylpropane
KEGG compound C22824
Also called: 1-Phenyl-1-chloro-2-dimethylaminopropane

Cross-references:
  PubChem: 497620179
